Organism: Homo sapiens
Source: CSPA celltype, cell type

Members (210):
ABCC5, ACVR2A, ADAM10, ADAM22, ADCY3, ADCY9, ALCAM, ANO6, APLP2, ATG9A, ATP1B1, ATP1B3, ATP6AP1, BIRC6, BMPR2, BSG, BST2, BTN2A1, C1orf159, CADM1, CCDC126, CD19, CD22, CD27, CD37, CD38, CD40, CD44, CD46, CD47, CD48, CD53, CD55, CD58, CD59, CD63, CD69, CD70, CD74, CD79A, CD79B, CD80, CD82, CD83, CD86, CDH2, CEACAM1, CELSR1, CLDND1, CLEC2D
CLU, CPM, CR2, CSF2RB, CTNS, CXCL16, CXCR5, CYBB, CYTH1, DPP4, DSG2, ECE1, EMB, F11R, F5, FAM234A, FAS, FCRL5, FGFR1, FGFRL1, GDPD5, GLG1, GNPTAB, GOLM1, GPR155, HLA-DPA1, HLA-DPB1, HLA-DQA1, HLA-DQB1, HLA-DQB2, HLA-DRA, HLA-DRB3, HS2ST1, HYOU1, ICAM1, ICAM2, ICAM3, IFNAR1, IFNAR2, IFNGR1, IGF1R, IGHM, IGSF8, IL10RA, IL17RA, IL2RG, IL4R, IL6ST, INTS12, ITGA3
ITGA4, ITGA6, ITGAL, ITGB1, ITGB2, LAMP1, LAMP2, LMAN2, LMBRD1, LNPEP, LRRC8A, LSAMP, LY75, LY9, M6PR, MCAM, MELTF, MET, MICA, MME, MPZL1, MPZL2, MR1, MS4A1, NCAM1, NECTIN1, NEO1, NPTN, NUP210, PACC1, PCDH9, PDE4B, PIEZO1, PIEZO2, PKM, PLD3, PLXNA1, PLXNB2, PODXL, PODXL2, PRNP, PTK7, PTPRC, PTPRJ, RALY, S1PR2, SCARB1, SDK1, SELL, SEMA4A
SEMA4B, SEMA4D, SEMA7A, SGCE, SIRPA, SLAMF1, SLAMF6, SLAMF7, SLC11A2, SLC12A2, SLC12A6, SLC19A1, SLC19A2, SLC1A4, SLC1A5, SLC22A4, SLC22A5, SLC26A6, SLC29A1, SLC29A2, SLC2A1, SLC2A5, SLC38A1, SLC39A10, SLC39A14, SLC39A6, SLC3A2, SLC43A1, SLC43A3, SLC44A2, SLC46A1, SLC4A7, SLC6A6, SLC6A9, SLC7A1, SLC9A1, SLC9A7, SLCO4A1, SMPDL3B, SORL1, SORT1, SPPL2B, ST14, STT3B, SYPL1, TFRC, TGFB1, THBS1, TM9SF3, TMED4
TMEM30A, TMEM9, TMEM94, TNFRSF11A, TNFRSF17, TPBG, TSPAN13, TSPAN3, VASN, VNN2

Category: U2932